Possible Homo sapiens genes, matched automatically to the figure's text: MYD88, TLR4, MT-CO2, MTOR, BAX, NLRP3, IL1B, IL6, GSDMD
Possible Mus musculus genes, matched automatically to the figure's text: Myd88, Tlr4, mt-Co2, Mtor, Bax, Nlrp3, Il6, Gsdmd

Caption: Potential biological mechanisms of taraxasterol: anti-inflammatory, anti-oxidative, and anti-carcinogenic. Taraxasterol impacts several aspects of inflammatory action. On the one hand, taraxasterol reduces the levels of inflammatory cytokines, including TNF-α and IL-6 and reduces serum levels of inflammatory mediators NO and PGE₂ through inhibiting NF-κB and MAPK signaling pathways. On the other hand, taraxasterol reduces ROS-mediated NLRP3 inflammation activation by suppressing mTOR and mitophagy, which contributes to the reduction of the inflammation reaction. Interestingly, NF-κB also regulates the expression of NLRP3 and IL-1β at transcriptional levels, yet the underlying mechanisms of whether the taraxasterol alleviates NLRP3 inflammation activation and reduces the levels of IL-1β by inhibiting the NF-κB signaling pathway are unclear. In addition, taraxasterol reduces oxidative stress induced by ethanol and a high-fat diet by inhibiting the expression of transcription factor Nrf2. Taraxasterol can promote tumor cell apoptosis and inhibit tumor cell proliferation by upregulating Hint1 expression in human liver cancer.
Paper: The phytochemical and pharmacological profile of taraxasterol. Fengjuan Jiao, et al. Front Pharmacol. 2022;13:927365. PMC9386448, F2
Pathway figure: Phytochemical and pharmacological profile of taraxasterol
